Automatic matches of the figure's words to Homo sapiens gene names (unchecked): ATN1, HARS1, SRSF5, HGS, GSK3A, GSK3B, CXCL8, KEAP1, GABPA, NFE2L2, TFRC, SETD2, HMOX1, SOD1, SOD2, SOD3

Caption: Signaling pathways involved in Nrf2 inhibitors and simulators in ovary
Paper: Overview of Nrf2 as a target in ovary and ovarian dysfunctions focusing on its antioxidant properties. Taha Ghantabpour, et al. J Ovarian Res. 2025;18(NA). PMC11929342, F3
Pathway figure: Nrf2 as a target in ovary and ovarian dysfunctions focusing on its antioxidant properties
